EC 6.3.2.2: glutamate-cysteine ligase (BRENDA) (part 8 of 12)
Reaction: ATP + L-glutamate + L-cysteine = ADP + phosphate + gamma-L-glutamyl-L-cysteine
kcat in Trypanosoma brucei: 0.055 s-1 for L-glutamate (mutant R491A, pH 8.0, 37°C) [Abbott 2002]; 0.14 s-1 for 4-aminobutyrate (wild-type, pH 8.0, 37°C) [Abbott 2002]; 0.24 s-1 for L-glutamate (mutant R474A, pH 8.0, 37°C) [Abbott 2002]; 0.32 s-1 for L-glutamate (mutant R366A, pH 8.0, 37°C) [Abbott 2002]; 0.59 s-1 for 4-aminobutyrate (mutant R366A, pH 8.0, 37°C) [Abbott 2002]; 0.61 s-1 for L-glutamate (mutant R179A, pH 8.0, 37°C) [Abbott 2002]; 0.79 s-1 for L-glutamate (mutant T323A, pH 8.0, 37°C) [Abbott 2002]; 1.2 s-1 for L-glutamate (mutant R487A, pH 8.0, 37°C) [Abbott 2002]; 3.9 s-1 for L-glutamate (wild-type, pH 8.0, 37°C) [Abbott 2002]; 6.08 s-1 for L-glutamate (mutant R179A, pH 8.0, 37°C) [Abbott 2002]; 6.08 s-1 for 4-aminobutyrate (mutant R366A, pH 8.0, 37°C) [Abbott 2002]; 6.08 s-1 for L-glutamate (mutant T323A, pH 8.0, 37°C) [Abbott 2002]; 23 s-1 for ATP (wild-type and mutant enzyme, pH 8.0, 37°C) [Brekken 1998]; 23 s-1 for L-Glu (wild-type and mutant enzyme, pH 8.0, 37°C) [Brekken 1998]; 23 s-1 for L-alpha-aminobutyrate (wild-type and mutant enzyme, pH 8.0, 37°C) [Brekken 1998]; 0.0053 s-1 for ATP (mutant E489A, pH 8.0, 37°C) [Abbott 2001]; 0.0066 s-1 for Mg2+ (mutant E489A, pH 8.0, 37°C) [Abbott 2001]; 0.066 s-1 for ATP (mutant E93A, pH 8.0, 37°C) [Abbott 2001]; 0.078 s-1 for Mg2+ (mutant E93A, pH 8.0, 37°C) [Abbott 2001]; 0.08 s-1 for Mg2+ (mutant Q321A, pH 8.0, 37°C) [Abbott 2001]; 0.089 s-1 for Mn2+ (mutant E93A, pH 8.0, 37°C) [Abbott 2001]; 0.24 s-1 for ATP (above, mutant Q321A, pH 8.0, 37°C) [Abbott 2001]; 0.89 s-1 for ATP (mutant E489A, pH 8.0, 37°C) [Abbott 2001]; 0.89 s-1 for Mn2+ (mutant E489A, pH 8.0, 37°C) [Abbott 2001]; 1.5 s-1 for ATP (mutant Q321A, pH 8.0, 37°C) [Abbott 2001]; 1.5 s-1 for Mn2+ (mutant Q321A, pH 8.0, 37°C) [Abbott 2001]; 2.4 s-1 for ATP (wild-type enzyme, pH 8.0, 37°C) [Abbott 2001]; 2.5 s-1 for Mn2+ (wild-type enzyme, pH 8.0, 37°C) [Abbott 2001]; 3.8 s-1 for ATP (wild-type enzyme, pH 8.0, 37°C) [Abbott 2001]; 3.8 s-1 for Mg2+ (wild-type enzyme, pH 8.0, 37°C) [Abbott 2001]; 6.08 s-1 for ATP (mutant E489A, pH 8.0, 37°C) [Abbott 2001]; 6.08 s-1 for Mn2+ (mutant E489A, pH 8.0, 37°C) [Abbott 2001]
Variants in Trypanosoma brucei: R179A (site-directed PCR-based mutagenesis, conserved residue, gamma-aminobutyrate-binding determinant, increase of Km for both L-Cys and L-Glu) [Abbott 2002]; R366A (site-directed PCR-based mutagenesis, mutant is active with gamma-aminobutyrate, increase of dissociation constant for L-Glu by 160fold, elimination of positive cooperativity of binding of L-Glu and ATP, interacts with the alpha-carboxylate of L-Glu, 220fold increase in Ki for GSH) [Abbott 2002]; R474A (site-directed PCR-based mutagenesis, R474 is an ATP binding determinant, increase of Km for ATP by 20-100fold) [Abbott 2002]; R487A (site-directed PCR-based mutagenesis, R487 is an ATP binding determinant, increase of Km for ATP by 20-100fold) [Abbott 2002]; R491A (site-directed PCR-based mutagenesis, decrease of kcat for ATP hydrolysis) [Abbott 2002]; T323A (site-directed PCR-based mutagenesis, T323 is an alpha-phosphate of ATP binding determinant, increase of Km for ATP by 20-100fold) [Abbott 2002]; C319A (mutant is insensitive to cystamine, but the catalytic efficiency, the kinetic mechanism, or the substrate affinities remain unaltered) [Brekken 1998]; C319A (site-directed mutagenesis, loss of sensitivity against cysteamine inactivation) [Brekken 1998]; E100A (site-directed mutagenesis, n1 metal binding site mutant, inactive mutant) [Abbott 2001]; E489A (site-directed mutagenesis, n2 metal binding site mutant, reduced activity) [Abbott 2001]; E53A (site-directed mutagenesis, n2 metal binding site mutant, reduced activity) [Abbott 2001]; E55A (site-directed mutagenesis, n1 metal binding site mutant, inactive mutant) [Abbott 2001]; E93A (site-directed mutagenesis, n1 metal binding site mutant, only capable of catalyzing L-Glu-dependent ATP hydrolysis and not the ligation between L-Glu and L-alpha-aminobutyrate) [Abbott 2001]; Q321A (site-directed mutagenesis, n2 metal binding site mutant, reduced activity) [Abbott 2001]
Subunits in Trypanosoma brucei: monomer (1 * 77500, catalytic unit) [Griffith 1999]; the recombinant heavy subunit contains a 55 kDa insert which may function as the small subunit [Griffith 1999]; monomer [Abbott 2002]; structure modeling [Abbott 2001]
Molecular weight in Trypanosoma brucei: 77500 Da (1 * 77500, catalytic unit) [Griffith 1999]
pH optimum in Trypanosoma brucei: 8 (assay at) [Abbott 2002, Brekken 1998, Abbott 2001]
Temperature optimum in Trypanosoma brucei: 37 °C (assay at) [Abbott 2002, Brekken 1998, Abbott 2001]
Cloning in Trypanosoma brucei: expression in Escherichia coli, 36-45% amino acid sequence identity with the enzymes from rat, human, Saccharomyces cerevisiae and Schizosaccharomyces pombe [Lueder 1996]; DNA sequence determination and analysis, overexpression in Escherichia coli [Griffith 1999]; expression as C-terminally His8-tagged wild-type and mutant enzymes in Escherichia coli BL21(DE3) [Abbott 2002]; expression of the C-terminally His8-tagged wild-type enzyme in Escherichia coli BL21(DE3), expression of the mutant C319A in Escherichia coli BO265 [Brekken 1998]; expression of wild-type and mutant C319A enzymes in Escherichia coli BL21(DE3) as His-tagged proteins [Brekken 1998]; expression of wild-type and mutants in Escherichia coli BL21(DE3) as C-terminally His-tagged proteins [Abbott 2001]
Purification in Trypanosoma brucei: recombinant from Escherchia coli to homogeneity [Griffith 1999]; recombinant His-tagged wild-type and mutant enzymes from Escherichia coli [Abbott 2002, Abbott 2001]; recombinant His-tagged wild-type and mutant C319A enzymes from Escherichia coli [Brekken 1998]; recombinant mutant C319A and recombinant His8-tagged wild-type from Escherichia coli [Brekken 1998]
Names used in Trypanosoma brucei: gamma-GCS [Griffith 1999, Abbott 2002, Brekken 1998, Abbott 2001]; gamma-Glutamylcysteine synthetase [Griffith 1999, Abbott 2002, Brekken 1998, Abbott 2001]; enzyme belongs to the superfamily of carboxylate-amine/ammonia ligases, together with glutathione synthase [Abbott 2001]

Protein in Synechocystis sp.: slr0990 (P74515) (gene gshA or slr0990) [Musgrave 2013]
Reaction and mechanism in Synechocystis sp.: ATP + L-glutamate + L-cysteine = ADP + phosphate + gamma-L-glutamyl-L-cysteine (reaction mechanism, overview) [Musgrave 2013]
Natural substrates and products in Synechocystis sp.: ATP + L-glutamate + L-cysteine -> ADP + phosphate + gamma-L-glutamyl-L-cysteine [Musgrave 2013]
Cofactors in Synechocystis sp.: ATP [Musgrave 2013]
Metals and ions in Synechocystis sp.: Mg2+ (required) [Musgrave 2013]
Inhibitors (-) in Synechocystis sp.: buthionine sulfoxime [Musgrave 2013]; glutathione (substrate inhibition) [Musgrave 2013]
IC50 in Synechocystis sp.: 7.4 mM for glutathione (pH 7.5, 25°C, recombinant enzyme) [Musgrave 2013]; 33.7 mM for buthionine sulfoxime (pH 7.5, 25°C, recombinant enzyme) [Musgrave 2013]
KM in Synechocystis sp.: steady-state kinetics, overview [Musgrave 2013]; 0.059 mM for L-cysteine (pH 7.5, 25°C, wild-type enzyme) [Musgrave 2013]; 0.116 mM for L-cysteine (pH 7.5, 25°C, mutant H121Q) [Musgrave 2013]; 0.145 mM for ATP (pH 7.5, 25°C, wild-type enzyme) [Musgrave 2013]; 0.186 mM for L-cysteine (pH 7.5, 25°C, mutant T117S) [Musgrave 2013]; 0.279 mM for ATP (pH 7.5, 25°C, mutant H121Q) [Musgrave 2013]; 0.31 mM for ATP (pH 7.5, 25°C, mutant H121A) [Musgrave 2013]; 0.352 mM for ATP (pH 7.5, 25°C, mutant T117S) [Musgrave 2013]; 0.445 mM for ATP (pH 7.5, 25°C, mutant R167K) [Musgrave 2013]; 0.5 mM for L-glutamate (pH 7.5, 25°C, mutant R167K) [Musgrave 2013]; 0.707 mM for L-cysteine (pH 7.5, 25°C, mutant H121A) [Musgrave 2013]; 0.857 mM for L-cysteine (pH 7.5, 25°C, mutant R248K) [Musgrave 2013]; 0.953 mM for L-glutamate (pH 7.5, 25°C, wild-type enzyme) [Musgrave 2013]; 0.969 mM for ATP (pH 7.5, 25°C, mutant R248K) [Musgrave 2013]; 1.18 mM for L-glutamate (pH 7.5, 25°C, mutant H121Q) [Musgrave 2013]; 1.95 mM for L-cysteine (pH 7.5, 25°C, mutant R167K) [Musgrave 2013]; 3.76 mM for L-glutamate (pH 7.5, 25°C, mutant R248K) [Musgrave 2013]; 6.1 mM for L-glutamate (pH 7.5, 25°C, mutant T117S) [Musgrave 2013]; 15.2 mM for L-glutamate (pH 7.5, 25°C, mutant H121A) [Musgrave 2013]
kcat in Synechocystis sp.: 0.008 s-1 for ATP (pH 7.5, 25°C, mutant R248K) [Musgrave 2013]; 0.008 s-1 for L-glutamate (pH 7.5, 25°C, mutant R248K) [Musgrave 2013]; 0.01 s-1 for L-cysteine (pH 7.5, 25°C, mutant R248K) [Musgrave 2013]; 0.025 s-1 for L-cysteine (pH 7.5, 25°C, mutant R167K) [Musgrave 2013]; 0.038 s-1 for ATP (pH 7.5, 25°C, mutant R167K) [Musgrave 2013]; 0.045 s-1 for L-glutamate (pH 7.5, 25°C, mutant R167K) [Musgrave 2013]; 0.09 s-1 for L-cysteine (pH 7.5, 25°C, mutant H121A) [Musgrave 2013]; 0.098 s-1 for ATP (pH 7.5, 25°C, mutant H121A) [Musgrave 2013]; 0.127 s-1 for L-glutamate (pH 7.5, 25°C, mutant H121A) [Musgrave 2013]; 0.133 s-1 for L-cysteine (pH 7.5, 25°C, mutant T117S) [Musgrave 2013]; 0.137 s-1 for ATP (pH 7.5, 25°C, wild-type enzyme) [Musgrave 2013]; 0.137 s-1 for L-glutamate (pH 7.5, 25°C, mutant T117S) [Musgrave 2013]; 0.188 s-1 for L-glutamate (pH 7.5, 25°C, mutant H121Q) [Musgrave 2013]; 0.225 s-1 for ATP (pH 7.5, 25°C, mutant T117S) [Musgrave 2013]; 0.335 s-1 for L-cysteine (pH 7.5, 25°C, mutant H121Q) [Musgrave 2013]; 0.35 s-1 for L-glutamate (pH 7.5, 25°C, wild-type enzyme) [Musgrave 2013]; 0.382 s-1 for ATP (pH 7.5, 25°C, mutant H121Q) [Musgrave 2013]; 0.42 s-1 for L-cysteine (pH 7.5, 25°C, wild-type enzyme) [Musgrave 2013]
kcat/KM in Synechocystis sp.: 0.0009 mM-1 s-1 for L-glutamate (pH 7.5, 25°C, mutant R167K) [Musgrave 2013]; 0.0022 mM-1 s-1 for L-glutamate (pH 7.5, 25°C, mutant R248K) [Musgrave 2013]; 0.0083 mM-1 s-1 for L-glutamate (pH 7.5, 25°C, mutant H121A) [Musgrave 2013]; 0.0086 mM-1 s-1 for ATP (pH 7.5, 25°C, mutant R248K) [Musgrave 2013]; 0.0117 mM-1 s-1 for L-cysteine (pH 7.5, 25°C, mutant R248K) [Musgrave 2013]; 0.0128 mM-1 s-1 for L-cysteine (pH 7.5, 25°C, mutant R167K) [Musgrave 2013]; 0.0224 mM-1 s-1 for L-glutamate (pH 7.5, 25°C, mutant T117S) [Musgrave 2013]; 0.0861 mM-1 s-1 for ATP (pH 7.5, 25°C, mutant R167K) [Musgrave 2013]; 0.127 mM-1 s-1 for L-cysteine (pH 7.5, 25°C, mutant H121A) [Musgrave 2013]; 0.16 mM-1 s-1 for L-glutamate (pH 7.5, 25°C, mutant H121Q) [Musgrave 2013]; 0.317 mM-1 s-1 for ATP (below, pH 7.5, 25°C, mutant H121A) [Musgrave 2013]; 0.367 mM-1 s-1 for L-glutamate (pH 7.5, 25°C, wild-type enzyme) [Musgrave 2013]; 0.639 mM-1 s-1 for ATP (pH 7.5, 25°C, mutant T117S) [Musgrave 2013]; 0.717 mM-1 s-1 for L-cysteine (pH 7.5, 25°C, mutant T117S) [Musgrave 2013]; 1.37 mM-1 s-1 for ATP (pH 7.5, 25°C, mutant H121Q) [Musgrave 2013]; 2.89 mM-1 s-1 for L-cysteine (pH 7.5, 25°C, mutant H121Q) [Musgrave 2013]; 3.52 mM-1 s-1 for ATP (pH 7.5, 25°C, wild-type enzyme) [Musgrave 2013]; 7.12 mM-1 s-1 for L-cysteine (pH 7.5, 25°C, wild-type enzyme) [Musgrave 2013]
Function in Synechocystis sp.: evolution (Synechocystis GCL is part of the plant-like GCL family, the Synechocystis enzyme lacks the redox regulation associated with the plant enzymes and functions as a monomeric protein, indicating that evolution of redox regulation occurs later in the green lineage) [Musgrave 2013]; physiological function (glutathione biosynthesis catalysed by glutamate-cysteine ligase and glutathione synthetase, EC 6.3.2.3, is essential for maintaining redox homoeostasis and protection against oxidative damage in diverse eukaroytes and bacteria) [Musgrave 2013]
Variants in Synechocystis sp.: E37Q (site-directed mutagenesis, inactive mutant) [Musgrave 2013]; E44Q (site-directed mutagenesis, inactive mutant) [Musgrave 2013]; H121A (site-directed mutagenesis, the mutant shows altered kinetics compared to the wild-type enzyme) [Musgrave 2013]; H121Q (site-directed mutagenesis, the mutant shows altered kinetics and reduced activity compared to the wild-type enzyme) [Musgrave 2013]; R167A (site-directed mutagenesis, inactive mutant) [Musgrave 2013]; R167K (site-directed mutagenesis, the mutant shows altered kinetics and reduced activity compared to the wild-type enzyme) [Musgrave 2013]; R248A (site-directed mutagenesis, inactive mutant) [Musgrave 2013]; R248K (site-directed mutagenesis, the mutant shows altered kinetics and reduced activity compared to the wild-type enzyme) [Musgrave 2013]; T117A (site-directed mutagenesis, inactive mutant) [Musgrave 2013]; T117S (site-directed mutagenesis, the mutant shows altered kinetics and reduced activity compared to the wild-type enzyme) [Musgrave 2013]
Subunits in Synechocystis sp.: monomer (1 * 46000, recombinant enzyme, SDS-PAGE) [Musgrave 2013]
Molecular weight in Synechocystis sp.: 45000 Da (recombinant enzyme, gel filtration) [Musgrave 2013]; 46000 Da (1 * 46000, recombinant enzyme, SDS-PAGE) [Musgrave 2013]
pH optimum in Synechocystis sp.: 7.5 (assay at) [Musgrave 2013]
Temperature optimum in Synechocystis sp.: 25 °C (assay at) [Musgrave 2013]
Cloning in Synechocystis sp.: gene gshA, expression of His-tagged wild-type and mutant enzymes in Escherichia coli strain BL21(DE3) [Musgrave 2013]
Purification in Synechocystis sp.: recombinant His-tagged wild-type and mutant enzymes from Escherichia coli strain BL21(DE3) by nickel affinity chromatography and gel filtration [Musgrave 2013]
Names used in Synechocystis sp.: GCL [Musgrave 2013]

Protein in Arabidopsis thaliana: studied in [May 1994, Hicks 2007, Li 2006, Franklin 2008]; GSH1 (P46309) [Griffith 1999, Jez 2004]
Natural substrates and products in Arabidopsis thaliana: ATP + L-Glu + L-Cys => ADP + phosphate + gamma-L-Glu-L-Cys (rate limiting and first step in glutathione biosynthesis, GSH metabolism, overview) [Griffith 1999]; ATP + L-glutamate + L-cysteine -> ADP + phosphate + gamma-L-glutamyl-L-cysteine (the thiol-based regulation of glutamate-cysteine ligase provides a posttranslational mechanism for modulating enzyme activity in response to in vivo redox environment) [Hicks 2007]; ATP + L-glutamate + L-cysteine -> ADP + phosphate + gamma-L-glutamyl-L-cysteine [Franklin 2008]
Substrates and products in Arabidopsis thaliana: ATP + L-Glu + L-Cys -> ADP + phosphate + gamma-L-Glu-L-Cys [May 1994]; ATP + L-Glu + L-Cys => ADP + phosphate + gamma-L-Glu-L-Cys [Griffith 1999]; ATP + glutamate + L-cysteine -> ADP + phosphate + gamma-L-glutamyl-L-cysteine (random ter-reactant mechanism with a preferred binding order) [Jez 2004]
Cofactors in Arabidopsis thaliana: ATP [Griffith 1999, Franklin 2008]
Metals and ions in Arabidopsis thaliana: Mg2+ [Franklin 2008]
Activators (+) in Arabidopsis thaliana: In response to redox environment, AtGCL undergoes a reversible conformational change that modulates the enzymatic activity of the monomer [Jez 2004]
Inhibitors (-) in Arabidopsis thaliana: buthionine sulfoximine [May 1994, Griffith 1999, Jez 2004]; glutathione (GSH) [May 1994]; cystamine [Jez 2004]; glutathione (feedback inhibition, non-competitive inhibitor versus both glutamate and cysteine) [Jez 2004]
Ki in Arabidopsis thaliana: 0.72 mM for glutathione (pH 7.0, 25°C, versus glutamate, mutant DELTA85) [Jez 2004]; 1.2 mM for buthionine sulfoximine (pH 7.0, 25°C, mutant DELTA85) [Jez 2004]; 2.21 mM for glutathione (pH 7.0, 25°C, versus cysteine, mutant DELTA85) [Jez 2004]; 11 mM for cystamine (pH 7.0, 25°C, mutant DELTA85) [Jez 2004]
KM in Arabidopsis thaliana: 2.7 mM for cysteine (pH 7.0, 25°C, mutant DELTA85) [Jez 2004]; 9.1 mM for glutamate (pH 7.0, 25°C, mutant DELTA85) [Jez 2004]; 4-5.4 mM for L-Cys (pH 7, mutant enzyme C364S) [Hicks 2007]; 7 mM for L-Glu (pH 7, mutant enzyme C364S) [Hicks 2007]; 8.5 mM for L-Glu (pH 7, mutant enzyme C102S) [Hicks 2007]; 9.1 mM for L-Glu (pH 7, wild-type enzyme) [Hicks 2007]; 11.2 mM for L-Glu (pH 7, mutant enzyme C349S) [Hicks 2007]; 13.9 mM for L-Glu (pH 7, mutant enzyme C251S) [Hicks 2007]; 25.3 mM for ATP (pH 7, mutant enzyme C364S) [Hicks 2007]; 31.6 mM for ATP (pH 7, mutant enzyme C349S) [Hicks 2007]; 37.5 mM for ATP (pH 7, mutant enzyme C251S) [Hicks 2007]; 39.2 mM for L-Cys (pH 7, mutant enzyme C251S) [Hicks 2007]; 40.3 mM for ATP (pH 7, mutant enzyme C102S) [Hicks 2007]; 42 mM for ATP (pH 7, wild-type enzyme) [Hicks 2007]; 46.1 mM for L-Cys (pH 7, mutant enzyme C349S) [Hicks 2007]; 46.9 mM for L-Cys (pH 7, wild-type enzyme) [Hicks 2007]; 57.3 mM for L-Cys (pH 7, mutant enzyme C102S) [Hicks 2007]
kcat in Arabidopsis thaliana: 3.6 s-1 for L-Cys (pH 7, mutant enzyme C349S) [Hicks 2007]; 4 s-1 for L-Cys (pH 7, mutant enzyme C251S) [Hicks 2007]; 4.1 s-1 for L-Glu (pH 7, mutant enzyme C364S) [Hicks 2007]; 4.1 s-1 for L-Cys (pH 7, mutant enzyme C364S) [Hicks 2007]; 4.4 s-1 for ATP (pH 7, mutant enzyme C364S) [Hicks 2007]; 4.5 s-1 for L-Cys (pH 7, wild-type enzyme) [Hicks 2007]; 4.6 s-1 for L-Glu (pH 7, mutant enzyme C102S) [Hicks 2007]; 4.7 s-1 for L-Glu (pH 7, mutant enzyme C349S) [Hicks 2007]; 5.5 s-1 for L-Cys (pH 7, mutant enzyme C102S) [Hicks 2007]; 5.5 s-1 for ATP (pH 7, mutant enzyme C349S) [Hicks 2007]; 5.8 s-1 for ATP (pH 7, mutant enzyme C102S) [Hicks 2007]; 6.1 s-1 for L-Glu (pH 7, wild-type enzyme) [Hicks 2007]; 6.3 s-1 for ATP (pH 7, mutant enzyme C251S) [Hicks 2007]; 6.8 s-1 for ATP (pH 7, wild-type enzyme) [Hicks 2007]; 7.1 s-1 for L-Glu (pH 7, mutant enzyme C251S) [Hicks 2007]
Source tissue in Arabidopsis thaliana: root [Hicks 2007]; shoot (the shoot-specific expression of gamma-glutamylcysteine synthetase directs the long-distance transport of thiol-peptides to roots conferring tolerance to mercury and arsenic) [Li 2006]
Variants in Arabidopsis thaliana: DELTA1-85 (mutant lacking the N-terminal localization sequence) [Jez 2004]; C186S (mutation decreases activity by 20fold and abrogates the response to changes in redox environment) [Hicks 2007]; C349S (mutation reduces reaction rate by twofold) [Hicks 2007]; C364S (mutation reduces reaction rate by twofold) [Hicks 2007]; C406S (mutation decreases activity by 20fold and abrogates the response to changes in redox environment) [Hicks 2007]; mutation of Cys102, Cys251, Cys349, or Cys364 does not alter the response to redox environment [Hicks 2007]
Subunits in Arabidopsis thaliana: monomer (1 * 59900, catalytic unit) [Griffith 1999]; monomer [Jez 2004]; dimer (GCL reveals two redox-sensitive intramolecular disulfide bonds, CC1 and CC2, located at the homodimer interface that regulate plant GCL activity) [Franklin 2008]
Molecular weight in Arabidopsis thaliana: 59900 Da (1 * 59900, catalytic unit) [Griffith 1999]; 60000-65000 Da (recombinant full-length enzyme, gel filtration) [Jez 2004]
Storage in Arabidopsis thaliana: -80°C, enzyme is very stable at [Griffith 1999]
Cloning in Arabidopsis thaliana: expression in Escherichia coli [May 1994, Jez 2004]; DNA sequence determination and analysis [Griffith 1999]; wild-type and mutant enzymes are expressed in Escherichia coli [Hicks 2007]
Names used in Arabidopsis thaliana: gamma-GCS [Griffith 1999]; gamma-Glutamylcysteine synthetase [Griffith 1999]; AtGCL [Jez 2004]; GCL [Jez 2004, Franklin 2008]; glutamate-cysteine ligase [Jez 2004]; gamma-glutamylcysteine ligase [Franklin 2008]

Protein in Streptococcus agalactiae: studied in [Janowiak 2005, Janowiak 2006]
Natural substrates and products in Streptococcus agalactiae: ATP + L-glutamate + L-cysteine -> ADP + phosphate + gamma-L-glutamyl-L-cysteine (reaction is catalyzed by the bifunctional enzyme gamma-glutamylcysteine synthetase-glutathione synthetase) [Janowiak 2006]
Substrates and products in Streptococcus agalactiae: ATP + DL-alpha-aminoadipate + L-cysteine -> ADP + phosphate + DL-aminoadipyl-L-cysteine (about 10% of the activity with L-glutamate) [Janowiak 2005]; ATP + L-glutamate + L-cysteine -> ADP + phosphate + gamma-L-glutamyl-L-cysteine [Janowiak 2005]
Inhibitors (-) in Streptococcus agalactiae: L-buthionine-S-sulfoximine (competitive with L-glutamate) [Janowiak 2005]; no significant inhibition by cystamine, L-methionine-SR-sulfoximine and GSH [Janowiak 2005]; gamma-glutamylcysteine [Janowiak 2006]; GSH (wild-type enzyme is nearly uninhibited by GSH (Ki about 140 mM), shorter gamma-glutamylcysteine synthetase domain constructs are strongly inhibited (Ki about 15 mM)) [Janowiak 2006]
Ki in Streptococcus agalactiae: 4.9 mM for L-buthionine-S-sulfoximine [Janowiak 2005]; 7.6 mM for gamma-glutamylcysteine (pH 8.4, 37°C, mutant enzyme Y464stop) [Janowiak 2006]; 12.9 mM for GSH (pH 8.4, 37°C, mutant enzyme Y464stop) [Janowiak 2006]; 13.7 mM for gamma-glutamylcysteine (pH 8.4, 37°C, mutant enzyme D520stop) [Janowiak 2006]; 18.2 mM for GSH (pH 8.4, 37°C, mutant enzyme E494stop) [Janowiak 2006]; 23 mM for gamma-glutamylcysteine (pH 8.4, 37°C, mutant enzyme R508stop) [Janowiak 2006]; 24.3 mM for gamma-glutamylcysteine (pH 8.4, 37°C, mutant enzyme E494stop) [Janowiak 2006]; 277 mM for GSH (pH 8.4, 37°C, mutant enzyme R508stop) [Janowiak 2006]; 312 mM for GSH (pH 8.4, 37°C, mutant enzyme D520stop) [Janowiak 2006]
KM in Streptococcus agalactiae: 0.156 mM for L-cysteine [Janowiak 2005]; 22 mM for L-glutamate [Janowiak 2005]; 0.06 mM for ATP (pH 8.4, 37°C, mutant enzyme D520stop) [Janowiak 2006]; 0.065 mM for ATP (pH 8.4, 37°C, mutant enzyme E494stop) [Janowiak 2006]; 0.065 mM for ATP (pH 8.4, 37°C, mutant enzyme G441stop) [Janowiak 2006]; 0.066 mM for ATP (pH 8.4, 37°C, mutant enzyme Y464stop) [Janowiak 2006]; 0.069 mM for ATP (pH 8.4, 37°C, mutant enzyme K526A) [Janowiak 2006]; 0.082 mM for ATP (pH 8.4, 37°C, mutant enzyme R508stop) [Janowiak 2006]; 0.138 mM for L-Cys (pH 8.4, 37°C, mutant enzyme Y464stop) [Janowiak 2006]; 0.147 mM for L-Cys (pH 8.4, 37°C, mutant enzyme K526A) [Janowiak 2006]; 0.161 mM for L-Cys (pH 8.4, 37°C, mutant enzyme D520stop) [Janowiak 2006]; 0.166 mM for L-Cys (pH 8.4, 37°C, mutant enzyme G441stop) [Janowiak 2006]; 0.171 mM for L-Cys (pH 8.4, 37°C, mutant enzyme E494stop) [Janowiak 2006]; 0.26 mM for L-Cys (pH 8.4, 37°C, mutant enzyme R508stop) [Janowiak 2006]; 0.622 mM for ATP (pH 8.4, 37°C, mutant enzyme H144A) [Janowiak 2006]; 1 mM for L-Cys (pH 8.4, 37°C, mutant enzyme H144A) [Janowiak 2006]; 2-3 mM for L-Glu (pH 8.4, 37°C, mutant enzyme Y464stop) [Janowiak 2006]; 22 mM for L-Glu (pH 8.4, 37°C, mutant enzyme E494stop) [Janowiak 2006]; 24 mM for L-Glu (pH 8.4, 37°C, mutant enzyme K526A) [Janowiak 2006]; 28.9 mM for L-Glu (pH 8.4, 37°C, mutant enzyme D520stop) [Janowiak 2006]; 34.7 mM for L-Glu (pH 8.4, 37°C, mutant enzyme R508stop) [Janowiak 2006]; 77 mM for L-Glu (pH 8.4, 37°C, mutant enzyme G441stop) [Janowiak 2006]; 229 mM for L-Glu (pH 8.4, 37°C, mutant enzyme H144A) [Janowiak 2006]
Specific activity in Streptococcus agalactiae: 15.3 µmol/min/mg [Janowiak 2005]
Variants in Streptococcus agalactiae: D520stop (KM-value for L-Glu is 1.3fold higher than wild-type value, KM-values for L-Cys and ATP are nearly identical to wild-type value, Ki-value for GSH is 2.2fold higher than wild-type value, Ki-value for gamma-glutamylcysteine is 1.3fold higher than wild-type value) [Janowiak 2006]; E494stop (KM-value for L-Glu, L-Cys and ATP are nearly identical to wild-type value, Ki-value for GSH is 7.7fold lower than wild-type value, Ki-value for gamma-glutamylcysteine is 2.4fold higher than wild-type value) [Janowiak 2006]; G441stop (KM-value for L-Glu is 3.5fold higher than wild-type value, KM-values for L-Cys and ATP are nearly identical to wild-type value) [Janowiak 2006]; H144A (KM-value for L-Glu is 10fold higher than wild-type value, KM-value for L-Cys is 6.4fold higher than wild-type value, KM-value for ATP is nearly identical to wild-type value) [Janowiak 2006]; K526A (KM-value for L-Glu, L-Cys and ATP are nearly identical to wild-type value) [Janowiak 2006]; wild-type enzyme is nearly uninhibited by GSH, shorter gamma-glutamylcysteine synthetase domain constructs are strongly inhibited. Chimeras of Streptococcus agalactiae gamma-glutamylcysteine synthetase-glutathione synthetase are made containing gamma-glutamylcysteine synthetase domain flexible loop sequences from Enterococcus faecalis and Pasteurella multocida gamma-glutamylcysteine synthetase-glutathione synthetase isoforms that are inhibited by GSH. Inhibition remains Streptococcus agalactiae-like (very weak) [Janowiak 2006]; R508stop (KM-value for L-Glu is 1.6fold higher than wild-type value, KM-value for L-Cys is 1.7fold higher than wild-type value, KM-value for ATP is nearly identical to wild-type value, Ki-value for GSH is 2fold higher than wild-type value, Ki-value for gamma-glutamylcysteine is 3.3fold higher than wild-type value) [Janowiak 2006]; Y464stop (KM-values for L-Glu, L-Cys and ATP are nearly identical to wild-type value, Ki-value for GSH is 11fold lower than wild-type value, Ki-value for gamma-glutamylcysteine is 1.3fold lower than wild-type value) [Janowiak 2006]
Subunits in Streptococcus agalactiae: monomer (bifunctional enzyme accounts for gamma-glutamylcysteine synthetase and glutathione synthetase activities) [Janowiak 2005]
Molecular weight in Streptococcus agalactiae: 70000 Da (bifunctional enzyme accounts for gamma-glutamylcysteine synthetase and glutathione synthetase activities, gel filtration) [Janowiak 2005]
Storage in Streptococcus agalactiae: 4°C, -20°C or -80°C, the isolated enzyme loses activity quickly (about 50% in 24 h), with or without glycerol [Janowiak 2005]
Purification in Streptococcus agalactiae: His6-gamma-GCS-GS, bifunctional enzyme accounts for gamma-glutamylcysteine synthetase and glutathione synthetase activities [Janowiak 2005]
Names used in Streptococcus agalactiae: gamma-GCS-GS (bifunctional enzyme accounts for gamma-glutamylcysteine synthetase and glutathione synthetase activities) [Janowiak 2005]; gamma-GCS [Janowiak 2006]; gamma-glutamylcysteine synthetase-glutathione synthetase (bifunctional enzyme) [Janowiak 2006]

Protein in Streptococcus thermophilus: D7P1H2 [Liedschulte 2010, Qiu 2015, Qiu 2014]; D4N891 (bifunctional glutamate-cysteine ligase and glutathione synthetase) [Li 2011]; D4N891 [Jiang 2016, Wang 2016]
Natural substrates and products in Streptococcus thermophilus: ATP + L-glutamate + L-cysteine -> ADP + phosphate + gamma-L-glutamyl-L-cysteine [Jiang 2016, Qiu 2015, Wang 2016, Qiu 2014]; the bifunctional enzyme GshF exhibits the activities of glutamate-cyseteine ligase, EC 6.3.2.2, and glutathione synthetase, EC 6.3.2.3 [Wang 2016]
Substrates and products in Streptococcus thermophilus: L-glutamate + L-cysteine + ATP -> ADP + phosphate + gamma-L-glutamyl-L-cysteine [Liedschulte 2010]; the bifunctiona enzyme also catalyzes the reaction of EC 6.3.2.3, gltathione synthetase [Jiang 2016]
Cofactors in Streptococcus thermophilus: ATP [Jiang 2016, Qiu 2015, Wang 2016, Qiu 2014]
Metals and ions in Streptococcus thermophilus: Mg2+ (required) [Jiang 2016, Qiu 2015, Wang 2016, Qiu 2014]
Inhibitors (-) in Streptococcus thermophilus: insensitive to feedback inhibition caused by GSH even at 20 mM [Li 2011]; glutathione (the L-glutamate L-cysteine ligase of enzyme gshF is feedback inhibited by GSH) [Wang 2016]
KM in Streptococcus thermophilus: 0.075 mM for ATP [Liedschulte 2010]; 0.399 mM for L-cysteine [Liedschulte 2010]; 33 mM for L-glutamate [Liedschulte 2010]
Function in Streptococcus thermophilus: metabolism (the bifunctional enzyme gshF catalyzes both steps of glutathione biosynthesis in Streptococcus thermophilus) [Wang 2016]; physiological function (the bifunctional GSH synthetase catalyzes two steps in GSH synthesis, which are usually catalyzed through L-glutamate L-cysteine ligase (gamma-GCS) and L-glutathione synthetase (GS)) [Wang 2016]
Localisation in Streptococcus thermophilus: cytosol [Liedschulte 2010]; plastid [Liedschulte 2010]
Variants in Streptococcus thermophilus: enzymatic production of glutathione by recombinant cell-free bifunctional gamma-glutamylcysteine synthetase/glutathione synthetase (gamma-GCS-GS or GshF) coupled with in vitro acetate kinase-based ATP generation in Escherichia coli strain Rosetta (DE3), method optimization. The recombinant enzyme comprises both the activities of gamma-glutamylcysteine synthetase (gamma-GCS or GSHI, EC 6.3.2.2) and GSH synthetase (GS or GSHII, EC 6.3.2.3). The gshF from Streptomyces thermophilus shows poor expression levels compared to gshF from Streptomyces agalactiae. GSH production resulting from a combination of recombinant Escherichia coli BL21(DE3) expressing gshF from Streptomyces agalactiae with recombinant Escherichia coli BL21(DE3) expressing acetate kinase from Lactobacillus sanfranciscensis is 2.5 times higher than that of gshF from Streptomyces thermophilus with acetate kinase from Escherichia coli [Jiang 2016]; a recombinant Escherichia coli strain expressing gshF encoding the bifunctional glutathione synthetase of Streptococcus thermophilus is constructed for efficient GSH production. The cultivation process is optimized by controlling dissolved oxygen, amino acid addition, and glucose feeding. 36.8 mM (11.3 g/l) GSH are formed at a productivity of 2.06 mM/h when the amino acid precursors (75 mM each) are added and glucose is supplied as the sole carbon and energy source. The fed-batch fermentations are performed in a 5-l bioreactor containing 2.5 l medium for fed-batch culture inoculated with 140 ml secondary seed culture. The temperature and pH are controlled at 37°C and 7.0, respectively. The GSH production is extremely limited by the precursors of GSH, and the GSH productivity is only 0.18 mM/h. Method evaluation, overview [Wang 2016]; to convert feather hydrolysates into GSH with high values, the bifunctional glutathione synthetase, that comprises the activities of EC 6.3.2.2 and EC 6.3.2.3, encoded by gcsgs from Streptococcus thermophilus is surface displayed on Saccharomyces cerevisiae strain EBY100, the potential in glutathione (GSH) production from feather hydrolysates is analyzed. The surface-displayed GCSGS can be used to convert feather hydrolysates into GSH. 10 g/l of feather are converted into 321.8 mg/l GSH by the Trichoderma atroviride F6, with feather degrading ability, and surface-displayed GCSGS. Method optimization, overview [Qiu 2014]
Molecular weight in Streptococcus thermophilus: 80000 Da (SDS-PAGE) [Liedschulte 2010]
pH optimum in Streptococcus thermophilus: 6.8 (assay at) [Jiang 2016]; 8.5 (assay at) [Wang 2016]; 8 (recombinant cell surface-displayed enzyme in Saccharomyces cerevisiae) [Qiu 2014]
Temperature optimum in Streptococcus thermophilus: 30 °C (assay at) [Jiang 2016, Wang 2016]; 30 °C (recombinant cell surface-displayed enzyme in Saccharomyces cerevisiae) [Qiu 2014]
Cloning in Streptococcus thermophilus: expression in Escherichia coli, transformation into tobacco plants [Liedschulte 2010]; expression in Escherichia coli [Li 2011]; gene gshF, recombinant expression in Escherichia coli strain Rosetta (DE3) coexpressing Escherichia coli acetate kinase (gene ack) [Jiang 2016]; gene gshF, recombinant expression in Saccharomyces cerevisiae strains BY4717 and BY-G from plasmid JMB125 leading to increased levels of glutathione [Qiu 2015]; gene gshF, recombinant expression in Escherichia coli strain JM109 from plasmid pTrc99A [Wang 2016]; gene gcsgs, recombinant functional enzyme expression on the cell surface of Saccharomyces cerevisiae strain EBY100, for cell surface expression, the gcsgs gene is fused with the 3'-end region of the alpha-agglutinin gene and cloned into plasmid YD1-GCSGS, recombinant expression in and secretion from Escherichia coli strain DH5alpha [Qiu 2014]
Purification in Streptococcus thermophilus: Ni2+ affinity chromatography [Liedschulte 2010]
Application in Streptococcus thermophilus: synthesis at elevated concentrations of the precursor amino acids and ATP, Escherichia coli JM109 pTrc99A-gshF produces 36 mM GSH with a molar yield of 0.9 mol/mol based on added cysteine and of 0.45 mol/mol based on added ATP. When ATP is replaced with glucose, the strain produces 7 mM in 3 h. In the presence of glucose and the pmr1 mutant of Saccharomyces cerevisiae BY4742 for ATP generation, Escherichia coli JM109 pTrc99A-gshF produces 33.9 mM GSH in 12 h with a yield of 0.85 mol/mol based on added l-cysteine [Li 2011]
Names used in Streptococcus thermophilus: gamma-glutamylcysteine ligase (bifunctional enzyme, also glutathione synthetase activity, EC 6.3.2.3) [Liedschulte 2010]; StGCL-GS [Liedschulte 2010]; gamma-GCS [Jiang 2016, Wang 2016]; gamma-Glutamylcysteine synthetase [Jiang 2016]; gshAB [Jiang 2016]; GshF [Jiang 2016, Wang 2016]; GSHI [Jiang 2016]; cf. EC 6.3.2.3 [Jiang 2016, Wang 2016]; bifunctional glutathione synthetase [Qiu 2015, Wang 2016, Qiu 2014]; bifunctional GSH synthetase [Qiu 2015, Wang 2016]; GCSGS [Qiu 2015, Qiu 2014]; gshAB (gene name, UniProt) [Qiu 2015, Wang 2016]; GshF (gene name, UniProt) [Qiu 2015]; ghF [Wang 2016]; GSH1 [Wang 2016]; L-glutamate L-cysteine ligase [Wang 2016]

References:
[May 1994] May, M.J.; Leaver, C.J. Arabidopsis thaliana gamma-glutamylcysteine synthetase is structurally unrelated to mammalian, yeast, and Escherichia coli homologs (1994), Proc. Natl. Acad. Sci. USA, 91, 10059-10063.
[Lueder 1996] Lueder, D.V.; Phillips, M.A. Characterization of Trypanosoma brucei gamma-glutamylcysteine synthetase, an essential enzyme in the biosynthesis of trypanothione (diglutathionylspermidine) (1996), J. Biol. Chem., 271, 17485-17490.
[Griffith 1999] Griffith, O.W.; Mulcahy, R.T. The enzymes of glutathione synthesis: gamma-glutamylcysteine synthetase (1999), Adv. Enzymol. Relat. Areas Mol. Biol., 73, 209-267.
[Abbott 2002] Abbott, J.J.; Ford, J.L.; Phillips, M.A. Substrate binding determinants of Trypanosoma brucei gamma-glutamylcysteine synthetase (2002), Biochemistry, 41, 2741-2750.
[Brekken 1998] Brekken, D.L.; Phillips, M.A. Trypanosoma brucei gamma-glutamylcysteine synthetase. Characterization of the kinetic mechanism and the role of Cys-319 in cystamine inactivation (1998), J. Biol. Chem., 273, 26317-26322.
[Abbott 2001] Abbott, J.J.; Pei, J.; Ford, J.L.; Qi, Y.; Grishin, V.N.; Pitcher, L.A.; Phillips, M.A.; Grishin, N.V. Structure prediction and active site analysis of the metal binding determinants in gamma-glutamylcysteine synthetase (2001), J. Biol. Chem., 276, 42099-42107.
[Jez 2004] Jez, J.M.; Cahoon, R.E.; Chen, S. Arabidopsis thaliana glutamate-cysteine ligase: functional properties, kinetic mechanism, and regulation of activity (2004), J. Biol. Chem., 279, 33463-33470.
[Janowiak 2005] Janowiak, B.E.; Griffith, O.W. Glutathione synthesis in Streptococcus agalactiae. One protein accounts for gamma-glutamylcysteine synthetase and glutathione synthetase activities (2005), J. Biol. Chem., 280, 11829-11839.
[Janowiak 2006] Janowiak, B.E.; Hayward, M.A.; Peterson, F.C.; Volkman, B.F.; Griffith, O.W. gamma-Glutamylcysteine synthetase-glutathione synthetase: domain structure and identification of residues important in substrate and glutathione binding (2006), Biochemistry, 45, 10461-10473.
[Hicks 2007] Hicks, L.M.; Cahoon, R.E.; Bonner, E.R.; Rivard, R.S.; Sheffield, J.; Jez, J.M. Thiol-based regulation of redox-active glutamate-cysteine ligase from Arabidopsis thaliana (2007), Plant Cell, 19, 2653-2661.
[Li 2006] Li, Y.; Dankher, O.P.; Carreira, L.; Smith, A.P.; Meagher, R.B. The shoot-specific expression of gamma-glutamylcysteine synthetase directs the long-distance transport of thiol-peptides to roots conferring tolerance to mercury and arsenic (2006), Plant Physiol., 141, 288-298.
[Franklin 2008] Franklin, C.C.; Backos, D.S.; Mohar, I.; White, C.C.; Forman, H.J.; Kavanagh, T.J. Structure, function, and post-translational regulation of the catalytic and modifier subunits of glutamate cysteine ligase (2008), Mol. Aspects Med., 30, 86-98.
[Liedschulte 2010] Liedschulte, V.; Wachter, A.; Zhigang, A.; Rausch, T. Exploiting plants for glutathione (GSH) production: Uncoupling GSH synthesis from cellular controls results in unprecedented GSH accumulation (2010), Plant Biotechnol. J., 8, 1-14.
[Li 2011] Li, W.; Li, Z.; Yang, J.; Ye, Q. Production of glutathione using a bifunctional enzyme encoded by gshF from Streptococcus thermophilus expressed in Escherichia coli (2011), J. Biotechnol., 154, 261-268.
[Musgrave 2013] Musgrave, W.B.; Yi, H.; Kline, D.; Cameron, J.C.; Wignes, J.; Dey, S.; Pakrasi, H.B.; Jez, J.M. Probing the origins of glutathione biosynthesis through biochemical analysis of glutamate-cysteine ligase and glutathione synthetase from a model photosynthetic prokaryote (2013), Biochem. J., 450, 63-72.
[Jiang 2016] Jiang, Y.; Tao, R.; Shen, Z.; Sun, L.; Zhu, F.; Yang, S. Enzymatic production of glutathione by bifunctional gamma-glutamylcysteine synthetase/glutathione synthetase coupled with in vitro acetate kinase-based ATP generation (2016), Appl. Biochem. Biotechnol., 180, 1446-1455 .
[Qiu 2015] Qiu, Z.; Deng, Z.; Tan, H.; Zhou, S.; Cao, L. Engineering the robustness of Saccharomyces cerevisiae by introducing bifunctional glutathione synthase gene (2015), J. Ind. Microbiol. Biotechnol., 42, 537-542 .
[Wang 2016] Wang, D.; Wang, C.; Wu, H.; Li, Z.; Ye, Q. Glutathione production by recombinant Escherichia coli expressing bifunctional glutathione synthetase (2016), J. Ind. Microbiol. Biotechnol., 43, 45-53 .
[Qiu 2014] Qiu, Z.; Tan, H.; Zhou, S.; Cao, L. Surface display of a bifunctional glutathione synthetase on Saccharomyces cerevisiae for converting chicken feather hydrolysate into glutathione (2014), Mol. Biotechnol., 56, 726-730 .